EIF5
Type: protein
Organism: Homo sapiens
Identifier: P55010
Protein name: Eukaryotic translation initiation factor 5

Targets:
1. EIF5 is a component of 43S_pre_initiation_complex (complex). PMID 35489072
2. EIF5 up-regulates the activity of EIF5B by relocalization. PMID 30211544